Text mining of the figure suggests these Homo sapiens genes: LDHB, LDHA, LDHC, GAPDH

Caption: A simplified scheme of the glycolytic pathway, emphasizing the generation of NADH and the purpose of LDH in consuming excess NADH. In the cytosol NADH is formed in the glyceraldehyde-3-phosphate dehydrogenase (GAPDH) reaction. GAPDH is strongly inhibited if NADH accumulates. GAPDH catalyzes the oxidation and phosphorylation of glyceraldehyde-3-phosphate by inorganic phosphate (Pi), producing 1,3-bis-P-glycerate. In the subsequent enzymatic step the phosphate group is donated to ADP to produce ATP. After another three enzymatic steps, pyruvate is formed. The conversion of pyruvate to lactate, catalyzed by LDH, consumes NADH and relieves GAPDH of its inhibition by NADH, allowing the cycle to continue. α-Ketobutyrate (in blue), which was used by Sada et al., may substitute for pyruvate in the LDH reaction. Oxaloacetate (purple) may also consume cytosolic NADH in the cytosolic malate dehydrogenase reaction (MDHc), in which oxaloacetate is converted to malate at the expense of NADH.If this system is flooded with lactate (e.g. by lactate exported from astrocytes to nerve cells), then NADH would accumulate. If the system is flooded by pyruvate (e.g. by experimental injection of pyruvate into nerve cells), then NADH levels would be reduced.
Paper: A New Approach for Epilepsy. Ray Dingledine, et al. Cerebrum. 2016 May-Jun;2016:cer-07-16. PMC4938265, F1
Pathway figure: A simplified scheme of the glycolytic pathway, emphasizing the generation of NADH and the purpose of LDH in consuming excess NADH
